Text mining of the figure suggests these Homo sapiens genes: GSTM1, LYST, GSTO2, GSTA4, GSTA3, GSTM3, GSTO1, SGTA, GSTA5, GSTT2, GSTM2, GSTA2, GSTK1, GSTA1, GSTM4, GSTM5, GSTP1, GSTT2B, GSTZ1

Caption: Figure 1. Schematic representation of the Arabidopsis thaliana proanthocyanidin biosynthetic pathway. Four different ternary protein complexes composed of R2R3-MYB and R/B-like bHLH transcription factors together with the WD repeat-containing protein TTG1 directly regulate the expression of the LBGs (late biosynthetic genes) in a tissue-specific manner. These (MBW) complexes are TT2-TT8-TTG1, MYB5-TT8-TTG1, TT2-EGL3-TTG1, and TT2-GL3-TTG1. (*) genes whose expression is directly induced in Arabidopsis siliques by TTG1:GR induction and in gray those the expression of which is not affected. The names of the structural proteins are indicated in capital letters and the corresponding mutants in lower-case italics. CHS, chalcone synthase; CHI, chalcone isomerase; F3H, flavonol 3-hydroxylase; F3′H, flavonol 3′-hydroxylase; FLS, flavonol synthase; DFR, dihydroflavonol-4-reductase; LDOX, leucoanthocyanidin dioxygenase (also called ANS: anthocyanidin synthase); ANR, anthocyanidin reductase; MATE, multidrug and toxic efflux transporter; GST, glutathione-S-transferase; SGT, UDP-glucose:sterol-glucosyltransferase; LAC15, laccase 15. Arrows indicate the different steps leading to the formation and accumulation of flavonoids in Arabidopsis; dashed lines indicate multiple steps; circles correspond to transcription factors; EBGs, early biosynthetic genes.
Paper: New insights toward the transcriptional engineering of proanthocyanidin biosynthesis. Wenjia Xu, et al. Plant Signal Behav. 2014;9:e28736. PMC4091501
Pathway figure: New insights toward the transcriptional engineering of proanthocyanidin biosynthesis
